Pathway: D-alanine biosynthesis
Organism: Treponema pallidum (strain DSM 117211 / Nichols)

Class: Amino-acid biosynthesis

Sub-pathway: D-alanine from L-alanine
Step 1 of 1: Alanine racemase, gene alr (TP_0681), UniProt Q56346, EC 5.1.1.1
  L-alanine = D-alanine [RHEA:20249]
  Cofactors: pyridoxal 5'-phosphate
  Function: Catalyzes the interconversion of L-alanine and D-alanine. May also act on other amino acids.
  Evidence for the pathway: by sequence model
